Pathway: 2-deoxy-D-ribose 1-phosphate degradation
Organism: Natronomonas pharaonis (strain ATCC 35678 / DSM 2160 / CIP 103997 / JCM 8858 / NBRC 14720 / NCIMB 2260 / Gabara) (Halobacterium pharaonis)

Class: Carbohydrate degradation

Sub-pathway: D-glyceraldehyde 3-phosphate and acetaldehyde from 2-deoxy-alpha-D-ribose 1-phosphate
Step 2 of 2: Deoxyribose-phosphate aldolase, gene deoC (NP_3200A), UniProt Q3IQA5, EC 4.1.2.4
  2-deoxy-D-ribose 5-phosphate = D-glyceraldehyde 3-phosphate + acetaldehyde [RHEA:12821]
  Location: Cytoplasm
  Function: Catalyzes a reversible aldol reaction between acetaldehyde and D-glyceraldehyde 3-phosphate to generate 2-deoxy-D-ribose 5-phosphate.
  Evidence for the pathway: by sequence model
